Full scheme of the lignin biosynthetic pathway in switchgrass suggested by the computational results of this study
Computational inference of the structure and regulation of the lignin pathway in Panicum virgatum. Mojdeh Faraji, et al. Biotechnol Biofuels. 2015;8:151. PMC4574612, F9

Full scheme of the lignin biosynthetic pathway in switchgrass suggested by the computational results of this study. All regulatory signals, i.e., universal product inhibition, substrate competition over CCR1, and 4CL inhibition are shown. The 4CL inhibiting agent is unknown and therefore denoted with X. 5-OH-ferulic acid might be a candidate for this role

Text mining of the figure suggests these Homo sapiens genes: SLC2A1, COMT, CCR1, CAD
